Oxidative phosphorylation in Lactiplantibacillus plantarum
Subsystem of Koduru2022 - Lactobacillus plantarum ATCC8014 (BioModels MODEL2210190006), a genome-scale metabolic model of Lactiplantibacillus plantarum. It holds 6 reactions and 17 genes.

1. ATP hydrolase, EC 3.6.1.15
   ATP + H2O -> ADP + H+ + Phosphate  (cytoplasm)
   Genes: COBRAProtein115 or COBRAProtein116

2. ATP synthase (three protons for one ATP), EC 3.6.3.14
   ADP [cytoplasm] + 3 H+ [extracellular] + Phosphate [cytoplasm] <-> ATP [cytoplasm] + H2O [cytoplasm] + 2 H+ [cytoplasm]
   Genes: COBRAProtein118 and COBRAProtein119 and COBRAProtein120 and COBRAProtein121 and COBRAProtein122 and COBRAProtein123 and COBRAProtein124 and COBRAProtein125

3. cytochrome bd-type quinol oxidase, subunit 1, EC 1.10.3.11
   O2 + 2 Ubiquinol-8 -> 2 H2O + 2 Ubiquinone-8  (cytoplasm)
   Genes: COBRAProtein187 and COBRAProtein186 Closed in the default model.

4. Quinone reductase, EC 1.6.5.5
   H+ + NADPH + Ubiquinone-8 <-> NADP+ + Ubiquinol-8  (cytoplasm)
   Genes: COBRAProtein6

5. menaquinol oxidase (7:1 protons), EC 1.10.3.11
   2 H+ [cytoplasm] + Menaquinol 7 [cytoplasm] + 0.5 O2 [cytoplasm] -> H2O [cytoplasm] + 2 H+ [extracellular] + Menaquinone 7 [cytoplasm]
   Genes: COBRAProtein186 and COBRAProtein187 and COBRAProtein188 and COBRAProtein189

6. NADH dehydrogenase (Menaquinone 7 & no proton), EC 1.6.5.3
   H+ + Menaquinone 7 + NADH -> Menaquinol 7 + NAD+  (cytoplasm)
   Genes: COBRAProtein484 or COBRAProtein485